Curated chemical-gene interactions, Comparative Toxicogenomics Database (part 20 of 21)
Organism: Rattus norvegicus

- [the compound results in increased abundance of Cadmium] which results in increased positive regulation of neuroinflammatory response, in Brain, Hippocampus (PMID 38595292)
- zingerone inhibits the reaction [[the compound results in increased abundance of Cadmium] which results in increased positive regulation of neuroinflammatory response], in Brain, Hippocampus (PMID 38595292)
- 10-DEBC hydrochloride promotes the reaction [PTEN protein inhibits the reaction [the compound results in increased positive regulation of neuron apoptotic process]], in PC12 Cells (PMID 26046303)
- [the compound results in increased phosphorylation of MAPK1 protein] which results in increased positive regulation of neuron apoptotic process, in PC12 Cells (PMID 26046303)
- [the compound results in increased phosphorylation of MAPK3 protein] which results in increased positive regulation of neuron apoptotic process, in PC12 Cells (PMID 26046303)
- the compound results in increased positive regulation of neuron apoptotic process, in PC12 Cells (PMID 26046303)
- MTOR protein promotes the reaction [the compound results in increased positive regulation of neuron apoptotic process], in PC12 Cells (PMID 26046303)
- PTEN protein inhibits the reaction [the compound results in increased positive regulation of neuron apoptotic process], in PC12 Cells (PMID 26046303)
- Sirolimus inhibits the reaction [the compound results in increased positive regulation of neuron apoptotic process], in PC12 Cells (PMID 26046303)
- Sirolimus promotes the reaction [PTEN protein inhibits the reaction [the compound results in increased positive regulation of neuron apoptotic process]], in PC12 Cells (PMID 26046303)
- the compound results in increased positive regulation of NF-kappaB transcription factor activity, in Kidney Cortex (PMID 35122928)
- the compound results in increased positive regulation of nitric oxide biosynthetic process, in Brain, Mitochondria (PMID 27803291)
- hesperetin inhibits the reaction [the compound results in increased positive regulation of nitric oxide biosynthetic process], in Brain, Mitochondria (PMID 27803291)
- the compound results in decreased positive regulation of organ growth, in Testis (PMID 29214744)
- [the compound results in increased abundance of Cadmium] which results in increased positive regulation of osteoclast development, in Bone and Bones, Osteoclasts (PMID 35772369)
- the compound results in decreased positive regulation of ovarian follicle development, in Ovary (PMID 28801138)
- KITLG protein inhibits the reaction [the compound results in decreased positive regulation of ovarian follicle development], in Ovary (PMID 28801138)
- the compound results in increased positive regulation of oxidoreductase activity, in Aorta (PMID 32738273)
- the compound results in increased positive regulation of oxidoreductase activity, in Mesenteric Arteries (PMID 32738273)
- [the compound results in increased positive regulation of oxidoreductase activity] which results in increased superoxide-generating NADPH oxidase activity, in Aorta (PMID 32738273)
- [the compound results in increased positive regulation of oxidoreductase activity] which results in increased superoxide-generating NADPH oxidase activity, in Mesenteric Arteries (PMID 32738273)
- [sodium arsenite co-treated with the compound co-treated with lead acetate] results in increased positive regulation of p38MAPK cascade, in Astrocytes, Cell Line, Tumor (PMID 26396915)
- the compound results in increased positive regulation of progesterone secretion, in Blood, Serum, Ovary, Ovarian Follicle, Granulosa Cells (PMID 32892022)
- [[the compound results in increased abundance of Cadmium] which results in increased expression of PTGS2 protein] which results in increased positive regulation of prostaglandin secretion, in Brain, Neuroglia, Cell Line, Tumor (PMID 30794693)
- [the compound results in increased abundance of Cadmium] which results in increased positive regulation of prostaglandin secretion, in Brain, Neuroglia, Cell Line, Tumor (PMID 30794693)
- N-(2-cyclohexyloxy-4-nitrophenyl)methanesulfonamide inhibits the reaction [[the compound results in increased abundance of Cadmium] which results in increased positive regulation of prostaglandin secretion], in Brain, Neuroglia, Cell Line, Tumor (PMID 30794693)
- brusatol inhibits the reaction [zingerone inhibits the reaction [[the compound results in increased abundance of Cadmium] which results in increased positive regulation of reactive oxygen species biosynthetic process]], in Brain, Hippocampus (PMID 38595292)
- [the compound co-treated with lead acetate co-treated with manganese chloride] results in increased positive regulation of reactive oxygen species biosynthetic process, in Liver (PMID 27599793)
- [the compound results in increased abundance of Cadmium] which results in increased positive regulation of reactive oxygen species biosynthetic process, in Brain, Hippocampus (PMID 38595292)
- the compound results in increased positive regulation of reactive oxygen species biosynthetic process, in Liver (PMID 28110594)
- the compound results in increased positive regulation of reactive oxygen species biosynthetic process, in Cerebellum (PMID 30506660)
- the compound results in increased positive regulation of reactive oxygen species biosynthetic process, in Aorta (PMID 32738273)
- the compound results in increased positive regulation of reactive oxygen species biosynthetic process, in Mesenteric Arteries (PMID 32738273)
- the compound results in increased positive regulation of reactive oxygen species biosynthetic process, in Kidney Cortex (PMID 35122928)
- the compound results in increased positive regulation of reactive oxygen species biosynthetic process, in Serum (PMID 27599793)
- the compound results in increased positive regulation of reactive oxygen species biosynthetic process, in Testis (PMID 37967787)
- the compound results in increased positive regulation of reactive oxygen species biosynthetic process, in Genitalia, Male, Epididymis, Adipose Tissue (PMID 39701214)
- [the compound results in increased positive regulation of reactive oxygen species biosynthetic process] which results in increased abundance of Superoxides, in Aorta (PMID 32738273)
- [the compound results in increased positive regulation of reactive oxygen species biosynthetic process] which results in increased abundance of Superoxides, in Mesenteric Arteries (PMID 32738273)
- Fra a 1 allergen, Fragaria ananassa inhibits the reaction [the compound results in increased positive regulation of reactive oxygen species biosynthetic process], in Liver (PMID 28110594)
- zingerone inhibits the reaction [[the compound results in increased abundance of Cadmium] which results in increased positive regulation of reactive oxygen species biosynthetic process], in Brain, Hippocampus (PMID 38595292)
- the compound results in increased positive regulation of response to DNA damage stimulus, in Osteoblasts, Cell Line (PMID 37451666)
- SIRT1 protein inhibits the reaction [the compound results in increased positive regulation of response to DNA damage stimulus], in Osteoblasts, Cell Line (PMID 37451666)
- the compound results in increased positive regulation of response to endoplasmic reticulum stress, in Kidney (PMID 38071864)
- Quercetin inhibits the reaction [the compound results in increased positive regulation of response to endoplasmic reticulum stress], in Kidney (PMID 38071864)
- the compound results in increased positive regulation of smoothened signaling pathway, in Cerebellum (PMID 30506660)
- the compound results in increased positive regulation of steroid biosynthetic process, in Blood, Serum, Ovary, Ovarian Follicle, Granulosa Cells (PMID 32892022)
- the compound affects the reaction [COL2A1 protein results in decreased positive regulation of superoxide dismutase activity], in Knee (PMID 26070417)
- the compound results in decreased positive regulation of superoxide dismutase activity, in Prostate (PMID 28992620)
- the compound results in increased positive regulation of superoxide dismutase activity, in Genitalia, Male, Epididymis, Adipose Tissue (PMID 39701214)
- Qing Ye Dan inhibits the reaction [the compound results in decreased positive regulation of superoxide dismutase activity], in Prostate (PMID 28992620)
- the compound results in decreased positive regulation of testosterone secretion, in Testis (PMID 25981801)
- the compound results in increased positive regulation of tight junction disassembly, in Testis, Sertoli Cells (PMID 36928142)
- doramapimod inhibits the reaction [the compound results in increased positive regulation of tight junction disassembly], in Testis, Sertoli Cells (PMID 36928142)
- [sodium arsenite co-treated with the compound co-treated with lead acetate] results in increased positive regulation of tight junction disassembly, in Liver, Epithelial Cells, Cell Line (PMID 39722890)
- 2-acetylphenothiazine inhibits the reaction [the compound promotes the reaction [Norepinephrine results in increased positive regulation of vasoconstriction]], in Mesenteric Arteries (PMID 32738273)
- 2-acetylphenothiazine inhibits the reaction [the compound promotes the reaction [Phenylephrine results in increased positive regulation of vasoconstriction]], in Aorta (PMID 32738273)
- acetovanillone inhibits the reaction [the compound promotes the reaction [Norepinephrine results in increased positive regulation of vasoconstriction]], in Mesenteric Arteries (PMID 32738273)
- acetovanillone inhibits the reaction [the compound promotes the reaction [Phenylephrine results in increased positive regulation of vasoconstriction]], in Aorta (PMID 32738273)
- acetovanillone promotes the reaction [the compound inhibits the reaction [Acetylcholine inhibits the reaction [Phenylephrine results in increased positive regulation of vasoconstriction]]], in Aorta (PMID 32738273)
- the compound inhibits the reaction [Acetylcholine inhibits the reaction [Norepinephrine results in increased positive regulation of vasoconstriction]], in Mesenteric Arteries (PMID 32738273)
- the compound promotes the reaction [Norepinephrine results in increased positive regulation of vasoconstriction], in Mesenteric Arteries (PMID 32738273)
- the compound promotes the reaction [Phenylephrine results in increased positive regulation of vasoconstriction], in Aorta (PMID 32738273)
- Indomethacin inhibits the reaction [the compound promotes the reaction [Norepinephrine results in increased positive regulation of vasoconstriction]], in Mesenteric Arteries (PMID 32738273)
- Indomethacin inhibits the reaction [the compound promotes the reaction [Phenylephrine results in increased positive regulation of vasoconstriction]], in Aorta (PMID 32738273)
- Losartan inhibits the reaction [the compound promotes the reaction [Norepinephrine results in increased positive regulation of vasoconstriction]], in Mesenteric Arteries (PMID 32738273)
- Losartan inhibits the reaction [the compound promotes the reaction [Phenylephrine results in increased positive regulation of vasoconstriction]], in Aorta (PMID 32738273)
- N-(2-cyclohexyloxy-4-nitrophenyl)methanesulfonamide inhibits the reaction [the compound promotes the reaction [Norepinephrine results in increased positive regulation of vasoconstriction]], in Mesenteric Arteries (PMID 32738273)
- N-(2-cyclohexyloxy-4-nitrophenyl)methanesulfonamide inhibits the reaction [the compound promotes the reaction [Phenylephrine results in increased positive regulation of vasoconstriction]], in Aorta (PMID 32738273)
- N-(2-cyclohexyloxy-4-nitrophenyl)methanesulfonamide promotes the reaction [the compound inhibits the reaction [Acetylcholine inhibits the reaction [Phenylephrine results in increased positive regulation of vasoconstriction]]], in Aorta (PMID 32738273)
- NG-Nitroarginine Methyl Ester promotes the reaction [the compound promotes the reaction [Phenylephrine results in increased positive regulation of vasoconstriction]], in Mesenteric Arteries (PMID 32738273)
- the compound affects progesterone metabolic process, in Ovary, Cell Line, Tumor (PMID 32497815)
- [the compound affects progesterone metabolic process] which results in decreased abundance of Progesterone, in Ovary, Cell Line, Tumor (PMID 32497815)
- [the compound results in increased abundance of Cadmium] which affects progesterone metabolic process, in Granulosa Cells (PMID 32497815)
- [[the compound results in increased abundance of Cadmium] which affects progesterone metabolic process] which results in decreased abundance of Progesterone, in Granulosa Cells (PMID 32497815)
- MIR10B affects the reaction [[the compound affects progesterone metabolic process] which results in decreased abundance of Progesterone], in Ovary, Cell Line, Tumor (PMID 32497815)
- MIR27A affects the reaction [[the compound affects progesterone metabolic process] which results in decreased abundance of Progesterone], in Ovary, Cell Line, Tumor (PMID 32497815)
- [the compound results in increased abundance of Cadmium] which affects progesterone secretion, in Serum (PMID 31654709)
- [the compound results in increased abundance of Cadmium] which results in decreased progesterone secretion, in Serum (PMID 35121256)
- [the compound results in increased abundance of Cadmium] which results in decreased progesterone secretion, in Leydig Cells, Cell Line, Tumor (PMID 35121256)
- CORO1A protein affects the reaction [[the compound results in increased abundance of Cadmium] which results in decreased progesterone secretion], in Leydig Cells, Cell Line, Tumor (PMID 35121256)
- [the compound results in increased abundance of Cadmium] which results in increased protein-glutamine gamma-glutamyltransferase activity, in Serum (PMID 36718047)
- dendropanoxide inhibits the reaction [[the compound results in increased abundance of Cadmium] which results in increased protein-glutamine gamma-glutamyltransferase activity], in Serum (PMID 36718047)
- Silymarin inhibits the reaction [[the compound results in increased abundance of Cadmium] which results in increased protein-glutamine gamma-glutamyltransferase activity], in Serum (PMID 36718047)
- brusatol inhibits the reaction [[the compound results in increased abundance of Cadmium] which results in increased protein lipidation], in Kidney Cortex (PMID 34695510)
- [the compound results in increased abundance of Cadmium] which results in increased protein lipidation, in Kidney, Epithelial Cells, Cell Line (PMID 34695510)
- [the compound results in increased abundance of Cadmium] which results in increased protein lipidation, in Kidney Cortex (PMID 34695510)
- the compound results in increased protein lipidation, in Kidney Cortex (PMID 33127495)
- NFE2L2 protein affects the reaction [[the compound results in increased abundance of Cadmium] which results in increased protein lipidation], in Kidney, Epithelial Cells, Cell Line (PMID 34695510)
- [the compound results in increased abundance of Cadmium] which results in increased protein oxidation, in Kidney (PMID 35384154)
- [the compound results in increased abundance of Cadmium] which results in increased protein oxidation, in Erythrocytes, Membranes (PMID 26089033)
- galangin inhibits the reaction [[the compound results in increased abundance of Cadmium] which results in increased protein oxidation], in Kidney (PMID 35384154)
- Grape Seed Proanthocyanidins inhibits the reaction [[the compound results in increased abundance of Cadmium] which results in increased protein oxidation], in Erythrocytes, Membranes (PMID 26089033)
- the compound results in increased protein sumoylation, in PC12 Cells (PMID 28747609)
- SENP3 protein affects the reaction [the compound results in increased protein sumoylation], in PC12 Cells (PMID 28747609)
- Acetylcysteine inhibits the reaction [the compound results in increased protein ubiquitination], in Kidney Tubules, Proximal, Cell Line (PMID 10506578)
- the compound results in increased protein ubiquitination, in Kidney Tubules, Proximal, Cell Line (PMID 10506578)
- [the compound results in increased abundance of Cadmium] which results in decreased P-type calcium transporter activity, in Erythrocytes, Membranes (PMID 26089033)
- Grape Seed Proanthocyanidins inhibits the reaction [[the compound results in increased abundance of Cadmium] which results in decreased P-type calcium transporter activity], in Erythrocytes, Membranes (PMID 26089033)
- [the compound results in increased abundance of Cadmium] which results in decreased P-type magnesium transporter activity, in Erythrocytes, Membranes (PMID 26089033)
- Grape Seed Proanthocyanidins inhibits the reaction [[the compound results in increased abundance of Cadmium] which results in decreased P-type magnesium transporter activity], in Erythrocytes, Membranes (PMID 26089033)
- the compound results in decreased P-type sodium:potassium-exchanging transporter activity, in Brain (PMID 2854566)
- [the compound results in increased abundance of Cadmium] which results in decreased P-type sodium:potassium-exchanging transporter activity, in Erythrocytes, Membranes (PMID 26089033)
- Grape Seed Proanthocyanidins inhibits the reaction [[the compound results in increased abundance of Cadmium] which results in decreased P-type sodium:potassium-exchanging transporter activity], in Erythrocytes, Membranes (PMID 26089033)
- [the compound results in increased abundance of Cadmium] which affects reactive nitrogen species metabolic process, in Liver (PMID 31639282)
- [the compound results in increased abundance of Cadmium] which affects reactive nitrogen species metabolic process, in Kidney (PMID 31639282)
- [[the compound results in increased abundance of Cadmium] which affects reactive nitrogen species metabolic process] which results in increased abundance of Reactive Nitrogen Species, in Liver (PMID 31639282)
- [[the compound results in increased abundance of Cadmium] which affects reactive nitrogen species metabolic process] which results in increased abundance of Reactive Nitrogen Species, in Kidney (PMID 31639282)
- Fatty Acids, Omega-3 inhibits the reaction [[[[nickel chloride results in increased abundance of Nickel] co-treated with [the compound results in increased abundance of Cadmium]] affects reactive nitrogen species metabolic process] which results in increased abundance of Reactive Nitrogen Species], in Liver (PMID 31639282)
- Fatty Acids, Omega-3 inhibits the reaction [[[[nickel chloride results in increased abundance of Nickel] co-treated with [the compound results in increased abundance of Cadmium]] affects reactive nitrogen species metabolic process] which results in increased abundance of Reactive Nitrogen Species], in Kidney (PMID 31639282)
- [[nickel chloride results in increased abundance of Nickel] co-treated with [the compound results in increased abundance of Cadmium]] affects reactive nitrogen species metabolic process, in Liver (PMID 31639282)
- [[nickel chloride results in increased abundance of Nickel] co-treated with [the compound results in increased abundance of Cadmium]] affects reactive nitrogen species metabolic process, in Kidney (PMID 31639282)
- [[[nickel chloride results in increased abundance of Nickel] co-treated with [the compound results in increased abundance of Cadmium]] affects reactive nitrogen species metabolic process] which results in increased abundance of Reactive Nitrogen Species, in Liver (PMID 31639282)
- [[[nickel chloride results in increased abundance of Nickel] co-treated with [the compound results in increased abundance of Cadmium]] affects reactive nitrogen species metabolic process] which results in increased abundance of Reactive Nitrogen Species, in Kidney (PMID 31639282)
- 2-(4-morpholinyl)-8-phenyl-4H-1-benzopyran-4-one inhibits the reaction [Resveratrol inhibits the reaction [[the compound results in increased reactive oxygen species biosynthetic process] which results in increased abundance of Reactive Oxygen Species]], in Hippocampus, Neurons, Cells, Cultured (PMID 31433112)
- 6-chloro-2,3,4,9-tetrahydro-1H-carbazole-1-carboxamide inhibits the reaction [Resveratrol inhibits the reaction [[the compound results in increased reactive oxygen species biosynthetic process] which results in increased abundance of Reactive Oxygen Species]], in Hippocampus, Neurons, Cells, Cultured (PMID 31433112)
- the compound results in increased reactive oxygen species biosynthetic process, in Liver (PMID 25993096)
- the compound results in increased reactive oxygen species biosynthetic process, in Frontal Lobe, Mitochondria (PMID 27389774)
- the compound results in increased reactive oxygen species biosynthetic process, in Hippocampus, Mitochondria (PMID 27389774)
- the compound results in increased reactive oxygen species biosynthetic process, in Hippocampus (PMID 31433112)
- the compound results in increased reactive oxygen species biosynthetic process, in Hippocampus, Neurons, Cells, Cultured (PMID 31433112)
- [the compound results in increased reactive oxygen species biosynthetic process] which results in increased abundance of Reactive Oxygen Species, in Hippocampus (PMID 31433112)
- [the compound results in increased reactive oxygen species biosynthetic process] which results in increased abundance of Reactive Oxygen Species, in Hippocampus, Neurons, Cells, Cultured (PMID 31433112)
- dorsomorphin inhibits the reaction [Resveratrol inhibits the reaction [[the compound results in increased reactive oxygen species biosynthetic process] which results in increased abundance of Reactive Oxygen Species]], in Hippocampus, Neurons, Cells, Cultured (PMID 31433112)
- Quercetin inhibits the reaction [the compound results in increased reactive oxygen species biosynthetic process], in Frontal Lobe, Mitochondria (PMID 27389774)
- Quercetin inhibits the reaction [the compound results in increased reactive oxygen species biosynthetic process], in Hippocampus, Mitochondria (PMID 27389774)
- Resveratrol inhibits the reaction [[the compound results in increased reactive oxygen species biosynthetic process] which results in increased abundance of Reactive Oxygen Species], in Hippocampus (PMID 31433112)
- Resveratrol inhibits the reaction [[the compound results in increased reactive oxygen species biosynthetic process] which results in increased abundance of Reactive Oxygen Species], in Hippocampus, Neurons, Cells, Cultured (PMID 31433112)
- 4-phenylbutyric acid inhibits the reaction [[[the compound results in increased abundance of Cadmium] which results in increased reactive oxygen species metabolic process] which results in increased abundance of Reactive Oxygen Species], in Liver, Cell Line, Transformed, Intracellular Space (PMID 38001299)
- Acetylcysteine inhibits the reaction [[the compound affects reactive oxygen species metabolic process] which results in increased abundance of Reactive Oxygen Species], in Kidney (PMID 36493885)
- Acetylcysteine inhibits the reaction [[[the compound results in increased abundance of Cadmium] which affects reactive oxygen species metabolic process] which results in increased abundance of Reactive Oxygen Species], in PC12 Cells (PMID 34767868)
- Acetylcysteine inhibits the reaction [the compound results in increased reactive oxygen species metabolic process], in Pancreas, Epithelial Cells, Cell Line (PMID 23405080)
- Butylated Hydroxyanisole inhibits the reaction [the compound results in increased reactive oxygen species metabolic process], in Mesangial Cells, Cells, Cultured (PMID 25106854)
- [the compound affects reactive oxygen species metabolic process] which results in increased abundance of Reactive Oxygen Species, in Kidney (PMID 36493885)
- [the compound results in increased abundance of Cadmium] which affects reactive oxygen species metabolic process, in Fetus, Skull, Osteoblasts, Cells, Cultured (PMID 33031904)
- [the compound results in increased abundance of Cadmium] which affects reactive oxygen species metabolic process, in Kidney, Epithelial Cells, Cell Line, Intracellular Space (PMID 34695510)
- [the compound results in increased abundance of Cadmium] which affects reactive oxygen species metabolic process, in PC12 Cells (PMID 34558789, 34767868)
- [the compound results in increased abundance of Cadmium] which affects reactive oxygen species metabolic process, in Basal Nucleus of Meynert (PMID 36868496)
- [[the compound results in increased abundance of Cadmium] which affects reactive oxygen species metabolic process] which results in increased abundance of Hydrogen Peroxide, in Basal Nucleus of Meynert (PMID 36868496)
- [[the compound results in increased abundance of Cadmium] which affects reactive oxygen species metabolic process] which results in increased abundance of Reactive Oxygen Species, in Fetus, Skull, Osteoblasts, Cells, Cultured (PMID 33031904)
- [[the compound results in increased abundance of Cadmium] which affects reactive oxygen species metabolic process] which results in increased abundance of Reactive Oxygen Species, in Kidney, Epithelial Cells, Cell Line, Intracellular Space (PMID 34695510)
- [[the compound results in increased abundance of Cadmium] which affects reactive oxygen species metabolic process] which results in increased abundance of Reactive Oxygen Species, in PC12 Cells (PMID 34558789, 34767868)
- [[the compound results in increased abundance of Cadmium] which affects reactive oxygen species metabolic process] which results in increased secretion of Reactive Oxygen Species, in PC12 Cells (PMID 34558789)
- [the compound results in increased abundance of Cadmium] which results in increased reactive oxygen species metabolic process, in Liver, Cell Line, Transformed (PMID 38001299)
- [the compound results in increased abundance of Cadmium] which results in increased reactive oxygen species metabolic process, in Testis (PMID 38841432)
- [the compound results in increased abundance of Cadmium] which results in increased reactive oxygen species metabolic process, in Ovary (PMID 33280922)
- [the compound results in increased abundance of Cadmium] which results in increased reactive oxygen species metabolic process, in Uterus (PMID 33280922)
- [[the compound results in increased abundance of Cadmium] which results in increased reactive oxygen species metabolic process] which results in increased abundance of Reactive Oxygen Species, in Liver, Cell Line, Transformed, Intracellular Space (PMID 38001299)
- [[the compound results in increased abundance of Cadmium] which results in increased reactive oxygen species metabolic process] which results in increased abundance of Reactive Oxygen Species, in Testis (PMID 38841432)
- [[the compound results in increased abundance of Cadmium] which results in increased reactive oxygen species metabolic process] which results in increased abundance of Reactive Oxygen Species, in Ovary (PMID 33280922)
- [[the compound results in increased abundance of Cadmium] which results in increased reactive oxygen species metabolic process] which results in increased abundance of Reactive Oxygen Species, in Uterus (PMID 33280922)
- the compound results in increased reactive oxygen species metabolic process, in Mesangial Cells, Cells, Cultured (PMID 25106854)
- the compound results in increased reactive oxygen species metabolic process, in Kidney Tubules, Proximal, Cell Line (PMID 10506578)
- the compound results in increased reactive oxygen species metabolic process, in Pancreas, Epithelial Cells, Cell Line (PMID 23405080)
- the compound results in increased reactive oxygen species metabolic process, in Hippocampus (PMID 34405727)
- [the compound results in increased reactive oxygen species metabolic process] which results in increased abundance of Reactive Oxygen Species, in Hippocampus (PMID 34405727)
- Curcumin inhibits the reaction [[[the compound results in increased abundance of Cadmium] which results in increased reactive oxygen species metabolic process] which results in increased abundance of Reactive Oxygen Species], in Testis (PMID 38841432)
- Docosahexaenoic Acids inhibits the reaction [[the compound results in increased reactive oxygen species metabolic process] which results in increased abundance of Reactive Oxygen Species], in Hippocampus (PMID 34405727)
- gamma-glutamylcysteine inhibits the reaction [[[the compound results in increased abundance of Cadmium] which affects reactive oxygen species metabolic process] which results in increased abundance of Reactive Oxygen Species], in PC12 Cells (PMID 34767868)
- isoquercitrin inhibits the reaction [[[the compound results in increased abundance of Cadmium] which results in increased reactive oxygen species metabolic process] which results in increased abundance of Reactive Oxygen Species], in Liver, Cell Line, Transformed, Intracellular Space (PMID 38001299)
- MIR34A mRNA affects the reaction [[[the compound results in increased abundance of Cadmium] which affects reactive oxygen species metabolic process] which results in increased secretion of Reactive Oxygen Species], in PC12 Cells (PMID 34558789)
- NFE2L2 protein affects the reaction [[[the compound results in increased abundance of Cadmium] which affects reactive oxygen species metabolic process] which results in increased abundance of Reactive Oxygen Species], in Kidney, Epithelial Cells, Cell Line, Intracellular Space (PMID 34695510)
- resolvin D1 inhibits the reaction [[the compound results in increased reactive oxygen species metabolic process] which results in increased abundance of Reactive Oxygen Species], in Hippocampus (PMID 34405727)
- Triiodothyronine inhibits the reaction [[[the compound results in increased abundance of Cadmium] which affects reactive oxygen species metabolic process] which results in increased abundance of Hydrogen Peroxide], in Basal Nucleus of Meynert (PMID 36868496)

Compound: Cadmium Chloride (MeSH D019256)
